Hypoxanthine degradation: steps and enzymes across species

Class: Purine metabolism. Curated in 3 organisms.

Members:
- Purine catabolism protein PucB, 1 protein

Sub-pathway: urate from hypoxanthine
Step 1 of 2:
- Probable xanthine dehydrogenase subunit A (EC 1.17.1.4), 1 protein: xanthine + NAD(+) + H2O = urate + NADH + H(+); hypoxanthine + NAD(+) + H2O = xanthine + NADH + H(+)
- Probable xanthine dehydrogenase subunit C (EC 1.17.1.4), 1 protein: xanthine + NAD(+) + H2O = urate + NADH + H(+); hypoxanthine + NAD(+) + H2O = xanthine + NADH + H(+)
- Probable xanthine dehydrogenase subunit D (EC 1.17.1.4), 1 protein: xanthine + NAD(+) + H2O = urate + NADH + H(+); hypoxanthine + NAD(+) + H2O = xanthine + NADH + H(+)
- Probable xanthine dehydrogenase subunit E (EC 1.17.1.4), 1 protein: xanthine + NAD(+) + H2O = urate + NADH + H(+); hypoxanthine + NAD(+) + H2O = xanthine + NADH + H(+)
- Xanthine dehydrogenase molybdenum-binding subunit (EC 1.17.1.4), 1 protein: xanthine + NAD(+) + H2O = urate + NADH + H(+); hypoxanthine + NAD(+) + H2O = xanthine + NADH + H(+)
- Xanthine dehydrogenase FAD-binding subunit (EC 1.17.1.4), 1 protein: xanthine + NAD(+) + H2O = urate + NADH + H(+); hypoxanthine + NAD(+) + H2O = xanthine + NADH + H(+)
- Xanthine dehydrogenase iron-sulfur-binding subunit, 1 protein
- Putative xanthine dehydrogenase molybdenum-binding subunit XdhA (EC 1.17.1.4), 1 protein: xanthine + NAD(+) + H2O = urate + NADH + H(+); hypoxanthine + NAD(+) + H2O = xanthine + NADH + H(+)
- Putative xanthine dehydrogenase FAD-binding subunit XdhB (EC 1.17.1.4), 1 protein: xanthine + NAD(+) + H2O = urate + NADH + H(+); hypoxanthine + NAD(+) + H2O = xanthine + NADH + H(+)
- Putative xanthine dehydrogenase iron-sulfur-binding subunit XdhC, 1 protein
Step 2 of 2:
- Probable xanthine dehydrogenase subunit A (EC 1.17.1.4), 1 protein: xanthine + NAD(+) + H2O = urate + NADH + H(+); hypoxanthine + NAD(+) + H2O = xanthine + NADH + H(+)
- Probable xanthine dehydrogenase subunit C (EC 1.17.1.4), 1 protein: xanthine + NAD(+) + H2O = urate + NADH + H(+); hypoxanthine + NAD(+) + H2O = xanthine + NADH + H(+)
- Probable xanthine dehydrogenase subunit D (EC 1.17.1.4), 1 protein: xanthine + NAD(+) + H2O = urate + NADH + H(+); hypoxanthine + NAD(+) + H2O = xanthine + NADH + H(+)
- Probable xanthine dehydrogenase subunit E (EC 1.17.1.4), 1 protein: xanthine + NAD(+) + H2O = urate + NADH + H(+); hypoxanthine + NAD(+) + H2O = xanthine + NADH + H(+)
- Xanthine dehydrogenase molybdenum-binding subunit (EC 1.17.1.4), 1 protein: xanthine + NAD(+) + H2O = urate + NADH + H(+); hypoxanthine + NAD(+) + H2O = xanthine + NADH + H(+)
- Xanthine dehydrogenase FAD-binding subunit (EC 1.17.1.4), 1 protein: xanthine + NAD(+) + H2O = urate + NADH + H(+); hypoxanthine + NAD(+) + H2O = xanthine + NADH + H(+)
- Putative xanthine dehydrogenase molybdenum-binding subunit XdhA (EC 1.17.1.4), 1 protein: xanthine + NAD(+) + H2O = urate + NADH + H(+); hypoxanthine + NAD(+) + H2O = xanthine + NADH + H(+)
- Putative xanthine dehydrogenase FAD-binding subunit XdhB (EC 1.17.1.4), 1 protein: xanthine + NAD(+) + H2O = urate + NADH + H(+); hypoxanthine + NAD(+) + H2O = xanthine + NADH + H(+)
